branched chain amino acid efflux pump
KEGG ortholog K26606
Symbol: azlD, brnE

Functional classification
  KEGG Orthology (KO) > Brite Hierarchies > Protein families: signaling and cellular processes > Transporters
  Transporters > Other transporters > Electrochemical potential-driven transporters

Genes in model organisms
  Escherichia coli K-12 MG1655: ygaH
  Bacillus subtilis subsp. subtilis 168: azlD
  Pseudomonas aeruginosa PAO1: PA2038

Cross-references
  COG: COG1687
  TC: 2.A.78.1

References
  Belitsky BR et al. An lrp-like gene of Bacillus subtilis involved in branched-chain amino acid transport. J Bacteriol 179:5448-57 (1997) PMID:9287000
  Kennerknecht N et al. Export of L-isoleucine from Corynebacterium glutamicum: a two-gene-encoded member of a new translocator family. J Bacteriol 184:3947-56 (2002) PMID:12081967
  Park JH et al. Metabolic engineering of Escherichia coli for the production of L-valine based on transcriptome analysis and in silico gene knockout simulation. Proc Natl Acad Sci U S A 104:7797-802 (2007) PMID:17463081
